Pathway: glycerophospholipid metabolism
Organism: Psychromonas ingrahamii (strain DSM 17664 / CCUG 51855 / 37)

Class: Membrane lipid metabolism

Member: Glycerol-3-phosphate dehydrogenase [NAD(P)+], gene gpsA (Ping_3207), UniProt A1SZH9, EC 1.1.1.94
  dihydroxyacetone phosphate + NADH + H(+) => sn-glycerol 3-phosphate + NAD(+) [RHEA:11092]
  dihydroxyacetone phosphate + NADPH + H(+) => sn-glycerol 3-phosphate + NADP(+) [RHEA:11096]
  Location: Cytoplasm
  Function: Catalyzes the reduction of the glycolytic intermediate dihydroxyacetone phosphate (DHAP) to sn-glycerol 3-phosphate (G3P), the key precursor for phospholipid synthesis.
  Evidence for the pathway: by sequence model
